Pathway figure: Lysophosphatidylcholine: Potential Target for the Treatment of Chronic Pain
Paper: Lysophosphatidylcholine: Potential Target for the Treatment of Chronic Pain. Jinxuan Ren, et al. Int J Mol Sci. 2022 Aug;23(15):8274. PMC9368269, F1
Text mining of the figure suggests these Mus musculus genes: wh, oh, pc, Anth

Caption: The enzymatic pathways of lysophosphatidylcholine (LPC) synthesis and catabolism. The production of LPC is the result of the fragmentation of the sn-2 residues of phosphatidylcholine (PC) hydrolyzed by PLA2. Three catabolism pathways of LPC are listed. LPC catabolism occurs through a disproportionation reaction involving two LPC molecules catalyzed by cytosolic lysophospholipase-transacylase (LPTA) to form PC and glycerophosphorylcholine (GPC). A hydrolytic pathway is catalyzed by autotaxin (ATX) to yield lysophosphatidic acid (LPA) and choline, and a reacylation pathway to form PC is catalyzed by lysophosphatidylcholine acyltransferase (LPCAT).
